SLC8B1 (Homo sapiens): relations recorded in Comparative Toxicogenomics Database
This database curates links between chemicals and genes. Its gene-to-gene pairs are inferred by rule, often only because both genes are linked to the same chemical, so the cited papers may not show a direct effect.

SLC8B1 is affected by CGP 52608 [PMID 28238834]; Lactic Acid [PMID 30851411]; all-trans-retinoic acid [PMID 33167477]; aristolochic acid A [PMID 33212167]; benzo[a]pyrene [PMID 27901495]; bisphenol A [PMID 25912373, 29275510, 30816183, 32528016, 33221593, 34947998]; cisplatin [PMID 27392435]; hydralazine [PMID 17183730]; nickel sulfate [PMID 22714537]; sunitinib [PMID 31533062]; urethane [PMID 28818685]; valproic acid [PMID 17183730, 17292431, 25979313].
SLC8B1 is in a complex with RORA.